Pathway: L-isoleucine biosynthesis
Organism: Xylella fastidiosa (strain M12)

Class: Amino-acid biosynthesis

Sub-pathway: L-isoleucine from 2-oxobutanoate
Step 3 of 4: Dihydroxy-acid dehydratase, gene ilvD (Xfasm12_0079), UniProt B0U281, EC 4.2.1.9
  (2R)-2,3-dihydroxy-3-methylbutanoate => 3-methyl-2-oxobutanoate + H2O [RHEA:24809]
  (2R,3R)-2,3-dihydroxy-3-methylpentanoate => (S)-3-methyl-2-oxopentanoate + H2O [RHEA:27694]
  Cofactors: [2Fe-2S] cluster, Mg(2+)
  Function: Functions in the biosynthesis of branched-chain amino acids. Catalyzes the dehydration of (2R,3R)-2,3-dihydroxy-3-methylpentanoate (2,3-dihydroxy-3-methylvalerate) into 2-oxo-3-methylpentanoate (2-oxo-3-methylvalerate) and of (2R)-2,3-dihydroxy-3-methylbutanoate (2,3-dihydroxyisovalerate) into 2-oxo-3-methylbutanoate (2-oxoisovalerate), the penultimate precursor to L-isoleucine and L-valine, respectively.
  Evidence for the pathway: by sequence model
